Binding of antagonist, PPAR alpha leads to stabilization, PPAR alpha co-repressor
Key event relationship 1023, AOP-Wiki
Upstream event: Binding of antagonist, PPAR alpha
Downstream event: stabilization, PPAR alpha co-repressor

Taxa (evidence): human (high)
Life stages: Not Otherwise Specified
Sex: Male (high), Female (high)

Part of:
- Antagonist binding to PPARα leading to body-weight loss (AOP 6)

Description:
Binding of molecules to peroxisome proliferator-activated receptor α (PPARα) can cause either agonistic or antagonistic signaling depending on molecular structure (Xu et al 2001, Xu et al 2002). Certain molecules that can bind to the PPARα ligand binding domain have been observed to cause conformational changes that induce increased affinity to co-repressors which decrease PPARα nuclear signaling (Xu et al 2002). The transcription co-repressors, silencing mediator for retinoid and thyroid hormone receptors (SMRT) and nuclear receptor co-repressor (N-CoR) have been observed to compete with transcriptional co-activators for binding to nuclear receptors (including PPARα) thus suppressing nuclear signaling activity (Nagy et al 1999, Xu et al 2002). Regarding the present MIE, PPARα antagonists such as GW6471 which leads to the KE where increased binding and stabilization of the co-repressors to the PPARα signaling complex suppressing nuclear signaling.

Weight of evidence:
As a demonstration of the connection between this MIE and the KE, it has been demonstrated that antagonists such as GW6471 bound to PPARα can recruit and stabilize the binding of co-repressors to the PPARα signaling complex suppressing nuclear signaling (Xu et al. 2002). This relationship has been demonstrated using x-ray crystallography and a variety of additional binding and signaling assays (Xu et al 2002). Additionally, a natural human variant (V227A) in the hinge region of PPARα has been demonstrated to stabilize PPARα/N-CoR interactions resulting in inhibited transactivation of downstream genes in hepatic cells (Liu et al 2008). Therefore, this KER received the score of “strong”.

Biological plausibility:
The biological plausibility is high given the crystal structure resolved for the bound group of GW6471, the co-repressor SMRT, and PPARα where the ligand binding domain of PPARα was set in the inactive conformation (Xu et al 2002).

Empirical evidence:
Include consideration of temporal concordance here
The inclusion of GW6471 was observed to recruit binding of the co-repressors SMRT and NCOR to PPARα in a positive dose-responsive manner (Xu et al 2002). Additionally, the application of the antagonist GW6471 was observed to displace the PPARα agonist GW409544 thus reducing PPARα signaling (Xu et al 2002) .The MIE occurs in advance of co-repressor recruitment and changes in PPARα signaling (Xu et al 2002).

Uncertainties and inconsistencies:
Regarding the present MIE, GW6471 has highly specific binding to the SMRT and N-CoR binding domains (Nagy et al 1999, Xu et al 2002). The degree to which other chemicals cause PPARα antagonism by this specific MIE needs to be explored. For example, Wilbanks et al. (2014) and Gust et al (2015) demonstrated inhibition of human PPARα nuclear signaling in in vitro nuclear signaling bioassays in response to 2,4-dinitrotoluene(2,4-DNT) and 2-amino-4,6-dinitrotoluene (2A-DNT), respectively. However, it is unknown if this response was manifested through the co-repressor binding stabilization that was identified in (Xu et al 2002).

Known modulating factors:
Unknown.

Quantitative understanding:
Is it known how much change in the first event is needed to impact the second? Are there known modulators of the response-response relationships? Are there models or extrapolation approaches that help describe those relationships?
A concentration-response curve has been developed for GW6471 recruiting binding of the SMRT and N-CoR co-repressors to the PPARα complex (Xu et al 2002).

Response-response relationship:
Unknown.

Time scale:
Rapid Molecular Interactions.

Feedback loops:
Unknown.

Taxonomic applicability:
The majority of the studies cited herein provide evidence for human and rat, however much of the signaling architecture is also present in yeast (Krogsdam et al 2002).

References:
Gust KA, Nanduri B, Rawat A, Wilbanks MS, Ang CY, Johnson DR, Pendarvis K, Chen X, Quinn Jr. MJ, Johnson MS, Burgess SC, Perkins EJ (2015) Systems Toxicology Identifies Mechanistic Impacts of 2-amino-4,6-dinitrotoluene (2A-DNT) Exposure in Northern Bobwhite. BMC Genomics. In Press.
Krogsdam AM, Nielsen CA, Neve S, Holst D, Helledie T, Thomsen B, et al. 2002. Nuclear receptor corepressor-dependent repression of peroxisome-proliferator-activated receptor delta-mediated transactivation. Biochem J 363:157-165.
Nagy L, Kao H-Y, Love JD, Li C, Banayo E, Gooch JT, Krishna V, Chatterjee K, Evans RM, Schwabe JWR: Mechanism of corepressor binding and release from nuclear hormone receptors. Genes Dev 1999, 13(24):3209-3216.
Wilbanks, M., Gust, K.A., Atwa, S., Sunesara, I., Johnson, D., Ang, C.Y., Meyer., S.A., and Perkins, E.J. 2014. Validation of a genomics-based hypothetical adverse outcome pathway: 2,4-dinitrotoluene perturbs PPAR signaling thus impairing energy metabolism and exercise endurance. Toxicological Sciences. 141(1):44-58.
Xu HE, Lambert MH, Montana VG, Plunket KD, Moore LB, Collins JL, et al. 2001. Structural determinants of ligand binding selectivity between the peroxisome proliferator-activated receptors. Proceedings of the National Academy of Sciences 98:13919-13924.
Xu HE, Stanley TB, Montana VG, Lambert MH, Shearer BG, Cobb JE, McKee DD, Galardi CM, Plunket KD, Nolte RT et al: Structural basis for antagonist-mediated recruitment of nuclear co-repressors by PPAR[alpha]. Nature 2002, 415(6873):813-817.